Organism: Bos taurus
Type: enzyme
General function: Amino acid transport and metabolism
Specific function: Mitochondrial proton/calcium antiporter that mediates proton-dependent calcium efflux from mitochondrion (By similarity). Crucial for the maintenance of mitochondrial tubular networks and for the assembly of the supercomplexes of the respiratory chain (By similarity). Required for the maintenance of the tubular shape and cristae organization (By similarity). In contrast to SLC8B1/NCLX, does not constitute the major factor for mitochondrial calcium extrusion (By similarity).

Associated metabolites:
Calcium

Protein: LETM1 and EF-hand domain-containing protein 1, mitochondrial (gene LETM1, UniProt Q0VCA3, BMDBP02749)